Pathway figure: Visual diagram of the DDX41 DNA sensing pathways in HSV-1 infection
Paper: Tug of war: innate immunity and herpes simplex keratitis. Preston Nguyen, et al. Front Immunol. 2025;16(NA). PMC12426267, F4
Possible Homo sapiens genes, matched automatically to the figure's text: MLKL, DDX41, RIPK3, TBK1, IRF3

Caption: A visual diagram of the DDX41 DNA sensing pathways in HSV-1 infection. DDX41 modulates the state of cytosolic DNA by unwinding dsDNA and annealing ssDNA. This is very important in regulating cGAS activation. Like cGAS, DDX41 can also activate the STING-TBK-IRF3 pathway. miR-H2-3p targets DDX41, preventing it from activating the STING pathway and reducing the cell’s immune response. DDX41 also binds with Receptor-Interacting Serine/Threonine-Protein Kinase 3 (RIPK3) to activate the Mixed Lineage Kinase Domain-Like protein (MLKL), which translocates to the cell membrane and forms pores, disrupting the cell’s ion balance to cause necroptosis
